Atp5b: innate immunity interactions
Curated in InnateDB. Organism: Mus musculus.

- Eed physically associates with Atp5b (physical association). coimmunoprecipitation, stem cell, embryo, PMID 24457600